Revisiting Regulated Cell Death Responses in Viral Infections
Revisiting Regulated Cell Death Responses in Viral Infections. Devasahayam Arokia Balaya Rex, et al. Int J Mol Sci. 2022 Jul;23(13):7023. PMC9266763, F4

Cell death signaling in severe acute respiratory syndrome coronavirus 2 (SARS-CoV-2) infection: Mechanisms of cell death induced by proteins and cytokines produced by SARS-CoV-2. An increase in inflammatory cytokines is caused by the stimulation of nuclear factor kappa B (NF-κB) signaling by SARS-CoV-2. In response to binding of the angiotensin-converting enzyme 2 (ACE2) receptor, tumor necrosis factor-alpha (TNF-α) and interferon-gamma (IFN-γ) have a multiplicity of effects: (1) apoptosis is induced by the intrinsic pathway; (2) necroptosis is triggered by the phosphorylation of mixed lineage kinase domain-like (MLKL); (3) (A) pyroptosis occurs when inactive gasdermin is cleaved to form membrane pores by its active form. (B) The envelope (E) protein facilitates Ca2+ leakage from endoplasmic reticulum into the cytosol, and SARS-CoV-2 mediates K+ efflux from the viral membrane to the cytosol. This causes mitochondrial damage as well as reactive oxygen species (ROS) production, thereby triggering pyroptosis induced by NLR family pyrin domain-containing 3 (NLRP3) inflammasome. (C) SARS-CoV-2 enhances the pyroptosis pathway by promoting TNFR-associated factor 3 (TRAF3) -mediated ubiquitination of apoptosis-associated speck-like protein containing a CARD (ASC). (D) During infection with SARS-CoV-2, crosstalk between main cell death pathways causes PANoptosis (pyroptosis, apoptosis and necroptosis).

Candidate Homo sapiens genes, from OCR of the figure and alias matching: ACE2, CRP, TMPRSS2, LBP, MMP25, PRG3, NLRP1, BID, RIPK3, MLKL, BAX, GSDMD, TYK2, JAK1, STAT2, TRADD, FADD
